3-[(4R)-4-hydroxycyclohexa-1,5-dien-1-yl]-2-oxopropanoate isomerase
Rhea reaction RHEA:33819

Enzyme classification: EC 5.3.3.19, 3-[(4R)-4-hydroxycyclohexa-1,5-dien-1-yl]-2-oxopropanoate isomerase
Equation: 3-[(4R)-4-hydroxycyclohexa-1,5-dien-1-yl]-2-oxopropanoate = 3-[(1E,4R)-4-hydroxycyclohex-2-en-1-ylidene]pyruvate
Left side:
- 3-[(4R)-4-hydroxycyclohexa-1,5-dien-1-yl]-2-oxopropanoate [(4R)-3,4-dihydro-4-hydroxyphenylpyruvate]: CHEBI:84354; formula C9H9O4, charge -1; SMILES O=C([O-])C(=O)CC1=CC[C@@H](O)C=C1
Right side:
- 3-[(1E,4R)-4-hydroxycyclohex-2-en-1-ylidene]pyruvate: CHEBI:84355; formula C9H9O4, charge -1; SMILES O=C([O-])C(=O)/C=C1/C=C[C@H](O)CC1
Reaction SMILES (left to right): O=C([O-])C(=O)CC1=CC[C@@H](O)C=C1>>O=C([O-])C(=O)/C=C1/C=C[C@H](O)CC1
Status: approved, chemically balanced.
Cross-references: MetaCyc RXN-16264; KEGG R11065

Enzymes curated in Swiss-Prot (3 proteins, 3 organisms):
- Bacillus subtilis (strain 168): bacB, H2HPP isomerase (P39639; experimental; PMID:19776011, PMID:20052993, PMID:22483065)
- Bacillus amyloliquefaciens (Bacillus velezensis): bacB, H2HPP isomerase (Q8KWT0; by similarity)
- Bacillus subtilis: bacB, H2HPP isomerase (Q8KWT5; by similarity)

Literature: PMID:20052993, PMID:19776011, PMID:23317005, PMID:22483065
